Mitotane
organism not stated, Comparative Toxicogenomics Database, MeSH D008939

Mitotane results in increased expression of mRNA:
- ABCB1, ABCC2, ABCG2, CYP1A1, CYP1A2, CYP3A4, UGT1A3, UGT1A9 (PMID 25542188)

Mitotane results in decreased activity of protein:
- CYP2C19, CYP2D6, CYP3A4 (PMID 25542188)

Mitotane results in increased expression of protein:
- ABCB1 (PMID 25542188)

Mitotane binds to protein:
- AR (PMID 25349334)

Mitotane results in increased activity of protein:
- NR1I2 (PMID 25542188)

Mitotane results in decreased expression of mRNA:
- UGT2B7 (PMID 25542188)
